Target: AHR
Organism: Homo sapiens
Identifier: P35869
Protein name: Aryl hydrocarbon receptor

Regulation collected from pathway and interaction resources:
1. ARNT (Aryl hydrocarbon receptor nuclear translocator) activates AHR [BioGRID, Cui2007, HINT, HPRD, InnateDB, IntAct, Lit-BM-17, SPIKE, Wang; PMID 18096572, 19380484, 20006590, 22138065, 7488247, 8065341, 8384309, 8619634, 8621524, 8631989, 10395741, 10619402, 10671489, 11025203, 11551916, 11768231, 12024042, 12139968, 17823304, 19390533, 23477502, 31675361, 33961781, 7628454, 9704006, 9887096, 11259609, 17145710]
2. AIP (AH receptor-interacting protein) activates AHR [BioGRID, Cui2007, HINT, HPRD, Lit-BM-17, SPIKE, Wang; PMID 10986286, 16582008, 9837941, 11013261, 12065584, 16257957, 36385050, 38135181, 7961671, 9083006, 9111057, 17145710]
3. HSP90AA1 (Heat shock protein HSP 90-alpha) activates AHR [BioGRID, Cui2007, DIP, HINT, HPRD, Wang; PMID 9390191, 8089152, 11013261, 18806268, 7961671, 9083006]
4. GSK3B (Glycogen synthase kinase-3 beta) activates AHR [SIGNOR; PMID 34198826]
5. PLK1 (Serine/threonine-protein kinase PLK1) inhibits AHR [SIGNOR; PMID 37988371]
6. PRKCA (Protein kinase C alpha type) acts on AHR [PhosphoNetworks, PhosphoSite, iPTMnet, phosphoELM; PMID 15063792]
7. Signalling regulators without a cited paper, each inhibits AHR: AHRR, CYP1A1 [Wang]
8. Signalling regulators without a cited paper, each activates AHR: INPP5J [Cui2007, Wang]; NR3C1, PPARA [Wang]
9. ARNT (Aryl hydrocarbon receptor nuclear translocator) induces transcription of AHR [ExTRI, TRRUST, DoRothEA confidence D; PMID 14529614, 15492120, 18540824, 23196670]
10. SP1 (Transcription factor Sp1) represses transcription of AHR [ExTRI, FANTOM4, TRRUST, DoRothEA confidence A; PMID 16410262, 20478378, 21569840, 9778040]
11. ESR1 (Estrogen receptor) induces transcription of AHR [ExTRI, TRRUST, DoRothEA confidence D; PMID 10620335, 15247325, 17511620]
12. AHRR (Aryl hydrocarbon receptor repressor) represses transcription of AHR [ExTRI, GEREDB, KEGG; PMID 11742002, 18000031]
13. AR (Androgen receptor) induces transcription of AHR [ExTRI, HTRIdb; PMID 23689136, 20610535]
14. AIP (AH receptor-interacting protein) induces transcription of AHR [TRRUST; PMID 11469723]
15. E2F2 (Transcription factor E2F2) induces transcription of AHR [ExTRI, NTNU.Curated; PMID 20573986]
16. ESRRA (Steroid hormone receptor ERR1) induces transcription of AHR [TRRUST, DoRothEA confidence D; PMID 10620335]
17. FOXP3 (Forkhead box protein P3) regulates transcription of AHR [HTRIdb; PMID 20554955]
18. NANOG (Homeobox protein NANOG) represses transcription of AHR [ExTRI, NTNU.Curated; PMID 24316986]
19. NR3C1 (Glucocorticoid receptor) induces transcription of AHR [ExTRI, NTNU.Curated; PMID 18086832]
20. POU5F1 (POU domain, class 5, transcription factor 1) represses transcription of AHR [ExTRI, NTNU.Curated; PMID 24316986]
21. PPARA (Peroxisome proliferator-activated receptor alpha) induces transcription of AHR [ExTRI, NTNU.Curated; PMID 17963696]
22. SMAD2 (SMAD family member 2) induces transcription of AHR [TFactS, TRRUST; PMID 11259615]
23. SMAD3 (SMAD family member 3) induces transcription of AHR [TFactS, TRRUST, DoRothEA confidence A; PMID 11259615]
24. SMAD4 (SMAD family member 4) induces transcription of AHR [TFactS, TRRUST, DoRothEA confidence A; PMID 11259615]
25. SOX2 (Transcription factor SOX-2) induces transcription of AHR [ExTRI, NTNU.Curated; PMID 24316986]
26. STAT3 (Signal transducer and activator of transcription 3) induces transcription of AHR [TFactS; PMID 16293640]
27. TP63 (Tumor protein 63) induces transcription of AHR [HTRI, HTRIdb, PAZAR, DoRothEA confidence D; PMID 17521434]
28. hsa-miR-124-3p targets the mRNA of AHR [miRTarBase, ncRDeathDB; PMID 22024478, 26802080]
29. hsa-miR-124-5p targets the mRNA of AHR [ncRDeathDB; PMID 22024478]
30. hsa-miR-181a-5p targets the mRNA of AHR [miRTarBase; PMID 24329418]
31. hsa-miR-196a-3p targets the mRNA of AHR [ncRDeathDB; PMID 25178717]
32. hsa-miR-196a-5p targets the mRNA of AHR [ncRDeathDB; PMID 25178717]
33. Phosphorylation at Ser12 by PRKCA [KEA, PhosphoNetworks, PhosphoSite, phosphoELM; PMID 15063792]
34. Phosphorylation at Ser36 by PRKCA [KEA, PhosphoNetworks, PhosphoSite, phosphoELM; PMID 15063792]
35. Phosphorylation at Ser436 by GSK3B [PhosphoSite, SIGNOR; PMID 34198826]
36. Phosphorylation at Ser440 by GSK3B [PhosphoSite, SIGNOR; PMID 34198826]
37. Phosphorylation at Ser444 by GSK3B [PhosphoSite, SIGNOR; PMID 34198826]
38. Phosphorylation at Ser489 by PLK1 [SIGNOR; PMID 37988371]
39. Phosphorylation at Ser689 by GSK3B [PhosphoSite, SIGNOR; PMID 34198826]
40. Phosphorylation at Ser693 by GSK3B [PhosphoSite, SIGNOR; PMID 34198826]
41. Phosphorylation at Thr697 by GSK3B [PhosphoSite, SIGNOR; PMID 34198826]
42. Phosphorylation at Ser723 by GSK3B [PhosphoSite, SIGNOR; PMID 34198826]
43. Phosphorylation at Ser727 by GSK3B [PhosphoSite, SIGNOR; PMID 34198826]
44. Phosphorylation at Thr731 by GSK3B [PhosphoSite, SIGNOR; PMID 34198826]
45. Binding partners, no direction known: AHR [HINT, HPRD; PMID 10620335, 18358233, 28602820]; BMAL1 [HPRD, Lit-BM-17, MPPI, SPIKE; PMID 9079689]; CCNT1 [HPRD, Lit-BM-17; PMID 12917420]; EP300 [HINT, HPRD, Lit-BM-17; PMID 10999956, 21988832]; NCOA1 [HINT, HPRD, Lit-BM-17; PMID 12024042, 15641800]; NCOR2 [BioGRID, HINT, HPRD, SPIKE; PMID 10395741, 15325265, 12139968, 17145710]; NR2F1 [BioGRID, HINT, HPRD; PMID 11368516, 10620335]; NRIP1 [HINT, HPRD; PMID 10428779, 11551916]; PTGES3 [HINT, HPRD; PMID 11013261, 33961781, 11259606]; RB1 [BioGRID, ELM, HINT, HPRD, LMPID, Lit-BM-17, MPPI, SPIKE; PMID 18524851, 10644764, 11259609, 9712901, 17145710]; RELA [BioGRID, HPRD; PMID 11114727, 12181450]; TBP [BioGRID, HINT, HPRD, SPIKE; PMID 8794892, 15641800, 16713569]

Intercellular roles and location: intracellular, receptor, transmembrane
NetPath pathways: Androgen receptor (AR)